Ribosomal RNA large subunit methyltransferase E (gene RLME, UniProt Q2GKK2, HMDBP12066); also called 23S rRNA Um2552 methyltransferase, rRNA (uridine-2'-O-)-methyltransferase

Organism: Anaplasma phagocytophilum str. HZ
EC: 2.1.1.166
Specific function: Specifically methylates the uridine in position 2552 of 23S rRNA at the 2'-O position of the ribose in the fully assembled 50S ribosomal subunit.
Domains: FtsJ (PF01728)

Associated metabolites
2'-O-Methyluridine

Gene Ontology
Cellular component: cytoplasm
Molecular function: rRNA (uridine-2'-O-)-methyltransferase activity

References
PMID 16482227